RRAS: innate immunity interactions
Curated in InnateDB. Organism: Homo sapiens.

RECQL physically associates with RRAS promoter (physical association; RRAS DNA). chromatin immunoprecipitation assay, epithelial cell, breast adenocarcinoma cell line, PMID 24932474